MNXR202868: reaction in the MetaNetX namespace

Reaction: tRNA(Cys) + ATP + S-sulfanyl-L-cysteine = diphosphate + (S)-sulfanyl-L-cysteinyl-tRNA(Cys) + AMP
Not balanced or not checked.
Compounds:
- tRNA(Cys) (MNXM1091271; rheaG:9661)
- ATP (MNXM3; chebi:30616), C10H12N5O13P3, charge -4, SMILES NC1=NC=NC2=C1N=CN2[C@@H]1O[C@H](COP(=O)([O-])OP(=O)([O-])OP(=O)([O-])[O-])[C@@H](O)[C@H]1O
- S-sulfanyl-L-cysteine (MNXM735173; chebi:58591), C3H7NO2S2, charge 0, SMILES [NH3+][C@@H](CSS)C(=O)[O-]
- diphosphate (MNXM11; chebi:33019), HO7P2, charge -3, SMILES [H]OP(=O)([O-])OP(=O)([O-])[O-]
- (S)-sulfanyl-L-cysteinyl-tRNA(Cys) (MNXM1563448; rheaG:19119)
- AMP (MNXM728294; chebi:456215), C10H12N5O7P, charge -2, SMILES NC1=NC=NC2=C1N=CN2[C@@H]1O[C@H](COP(=O)([O-])[O-])[C@@H](O)[C@H]1O

The same reaction in each source database:
- Rhea 78647: S-sulfanyl-L-cysteine + tRNA(Cys) + ATP = (S)-sulfanyl-L-cysteinyl-tRNA(Cys) + AMP + diphosphate
